Tricarboxylic acid cycle in Escherichia coli (strain ATCC 8739 / DSM 1576 / NBRC 3972 / NCIMB 8545 / WDCM 00012 / Crooks)

Class: Carbohydrate metabolism

Sub-pathway: oxaloacetate from (S)-malate (quinone route)
Step 1 of 1: Probable malate:quinone oxidoreductase, gene mqo (EcolC_1440), UniProt B1IY62, EC 1.1.5.4
  (S)-malate + a quinone = a quinol + oxaloacetate [RHEA:46012]
  Cofactors: FAD
  Evidence for the pathway: by sequence model

Sub-pathway: succinate from succinyl-CoA (ligase route)
Step 1 of 1: Succinate--CoA ligase [ADP-forming] subunit beta, gene sucC (EcolC_2928), UniProt B1IY02, EC 6.2.1.5
  succinyl-CoA + ADP + phosphate => succinate + ATP + CoA [RHEA:17661]
  succinyl-CoA + GDP + phosphate => GTP + succinate + CoA [RHEA:22120]
  Cofactors: Mg(2+)
  Function: Succinyl-CoA synthetase functions in the citric acid cycle (TCA), coupling the hydrolysis of succinyl-CoA to the synthesis of either ATP or GTP and thus represents the only step of substrate-level phosphorylation in the TCA. The beta subunit provides nucleotide specificity of the enzyme and binds the substrate succinate, while the binding sites for coenzyme A and phosphate are found in the alpha subunit.
  Evidence for the pathway: by sequence model
